DallePezze2014 -  Cellular senescene-induced mitochondrial dysfunction (BioModels BIOMD0000000582)

Organism: Homo sapiens
Publication: PMID 25166345
Annotated as: GO:2000772, GO:0032869

DallePazze2014 - Cellular senescene-induced mitochondrial dysfunction
This model is described in the article:
Dynamic modelling of pathways to cellular senescence reveals strategies for targeted interventions.
Dalle Pezze P, Nelson G, Otten EG, Korolchuk VI, Kirkwood TB, von Zglinicki T, Shanley DP.
PLoS Comput. Biol. 2014 Aug; 10(8): e1003728
Abstract:
Cellular senescence, a state of irreversible cell cycle arrest, is thought to help protect an organism from cancer, yet also contributes to ageing. The changes which occur in senescence are controlled by networks of multiple signalling and feedback pathways at the cellular level, and the interplay between these is difficult to predict and understand. To unravel the intrinsic challenges of understanding such a highly networked system, we have taken a systems biology approach to cellular senescence. We report a detailed analysis of senescence signalling via DNA damage, insulin-TOR, FoxO3a transcription factors, oxidative stress response, mitochondrial regulation and mitophagy. We show in silico and in vitro that inhibition of reactive oxygen species can prevent loss of mitochondrial membrane potential, whilst inhibition of mTOR shows a partial rescue of mitochondrial mass changes during establishment of senescence. Dual inhibition of ROS and mTOR in vitro confirmed computational model predictions that it was possible to further reduce senescence-induced mitochondrial dysfunction and DNA double-strand breaks. However, these interventions were unable to abrogate the senescence-induced mitochondrial dysfunction completely, and we identified decreased mitochondrial fission as the potential driving force for increased mitochondrial mass via prevention of mitophagy. Dynamic sensitivity analysis of the model showed the network stabilised at a new late state of cellular senescence. This was characterised by poor network sensitivity, high signalling noise, low cellular energy, high inflammation and permanent cell cycle arrest suggesting an unsatisfactory outcome for treatments aiming to delay or reverse cellular senescence at late time points. Combinatorial targeted interventions are therefore possible for intervening in the cellular pathway to senescence, but in the cases identified here, are only capable of delaying senescence onset.

Compartments: Cell (size 1) 

Species
- Akt: initial 10
- Akt_pS473: initial 10
- AMPK: initial 10
- AMPK_pT172: initial 10
- mTORC1: initial 10
- mTORC1_pS2448: initial 10
- Mitophagy: initial 10
- FoxO3a: initial 10
- FoxO3a_pS253: initial 10
- CDKN1A: initial 10
- CDKN1B: initial 10
- JNK: initial 25
- JNK_pT183: initial 10
- ROS: initial 10
- DNA_damage: initial 1
- SA_beta_gal: initial 0.81
- IKKbeta: initial 10
- Mito_mass_new: initial 1
- Mito_mass_old: initial 0
- Mito_mass_turnover: initial 25
- Mito_membr_pot_new: initial 12.12
- Mito_membr_pot_old: initial 0
- Nil: initial 0
- Insulin: initial 1; fixed
- Amino_Acids: initial 1; fixed
- Irradiation: initial 1; fixed
- DNA_damage_gammaH2AX_obs: initial 1; fixed
- Akt_pS473_obs: initial 10; fixed
- mTOR_pS2448_obs: initial 10; fixed
- AMPK_pT172_obs: initial 10; fixed
- CDKN1A_obs: initial 10; fixed
- CDKN1B_obs: initial 10; fixed
- FoxO3a_pS253_obs: initial 10; fixed
- FoxO3a_total_obs: initial 20; fixed
- Mito_Mass_obs: initial 1; fixed
- Mito_Membr_Pot_obs: initial 12.12; fixed
- Mitophagy_obs: initial 10; fixed
- ROS_obs: initial 10; fixed
- JNK_pT183_obs: initial 10; fixed
- SA_beta_gal_obs: initial 0.81; fixed

Reactions
1. reaction_1: Akt => Akt_pS473
   modifiers: Insulin (raises the rate), Akt
   rate = Cell * function_4_reaction_1_1(Akt, Akt_S473_phos_by_insulin, Insulin)
2. reaction_2: Akt_pS473 => Akt
   modifiers: mTORC1_pS2448 (raises the rate), Akt_pS473
   rate = Cell * function_4_reaction_2_1(Akt_pS473, Akt_pS473_dephos_by_mTORC1_pS2448, mTORC1_pS2448)
3. reaction_3: AMPK => AMPK_pT172
   modifier: AMPK
   rate = Cell * AMPK_T172_phos * AMPK
4. reaction_4: AMPK_pT172 => AMPK
   modifiers: Mito_membr_pot_new (raises the rate), AMPK_pT172
   rate = Cell * function_4_reaction_4_1(AMPK_pT172, AMPK_pT172_dephos_by_Mito_membr_pot_new, Mito_membr_pot_new)
5. reaction_5: AMPK_pT172 => AMPK
   modifiers: Mito_membr_pot_old (raises the rate), AMPK_pT172
   rate = Cell * function_4_reaction_5_1(AMPK_pT172, AMPK_pT172_dephos_by_Mito_membr_pot_old, Mito_membr_pot_old)
6. reaction_6: mTORC1 => mTORC1_pS2448
   modifiers: Amino_Acids (raises the rate), mTORC1
   rate = Cell * function_4_reaction_6_1(Amino_Acids, mTORC1, mTORC1_S2448_phos_by_AA)
7. reaction_7: mTORC1 => mTORC1_pS2448
   modifiers: Amino_Acids (raises the rate), Akt_pS473, mTORC1
   rate = Cell * function_4_reaction_7_1(Akt_pS473, Amino_Acids, mTORC1, mTORC1_S2448_phos_by_AA_n_Akt_pS473)
8. reaction_8: mTORC1_pS2448 => mTORC1
   modifiers: AMPK_pT172 (raises the rate), mTORC1_pS2448
   rate = Cell * function_4_reaction_8_1(AMPK_pT172, mTORC1_pS2448, mTORC1_pS2448_dephos_by_AMPK_pT172)
9. reaction_9: (nothing) => Mitophagy
   modifiers: FoxO3a (raises the rate), AMPK_pT172 (raises the rate)
   rate = Cell * function_4_reaction_9_1(AMPK_pT172, FoxO3a, mitophagy_activ_by_FoxO3a_n_AMPK_pT172)
10. reaction_10: Mitophagy => Nil
   modifiers: mTORC1_pS2448 (raises the rate), Mitophagy
   rate = Cell * function_4_reaction_10_1(Mitophagy, mTORC1_pS2448, mitophagy_inactiv_by_mTORC1_pS2448)
11. reaction_11: FoxO3a => FoxO3a_pS253
   modifiers: Akt_pS473 (raises the rate), FoxO3a
   rate = Cell * function_4_reaction_11_1(Akt_pS473, FoxO3a, FoxO3a_phos_by_Akt_pS473)
12. reaction_12: FoxO3a_pS253 => FoxO3a
   modifiers: JNK_pT183 (raises the rate), FoxO3a_pS253
   rate = Cell * function_4_reaction_12_1(FoxO3a_pS253, FoxO3a_phos_by_JNK_pT183, JNK_pT183)
13. reaction_13: FoxO3a_pS253 => Nil
   modifier: FoxO3a_pS253
   rate = Cell * FoxO3a_pS253_degrad * FoxO3a_pS253
14. reaction_14: (nothing) => FoxO3a
   rate = Cell * function_2(FoxO3a_synthesis)
15. reaction_15: (nothing) => CDKN1A
   modifiers: DNA_damage (raises the rate), FoxO3a (raises the rate)
   rate = Cell * function_4_reaction_15_1(CDKN1A_transcr_by_FoxO3a_n_DNA_damage, DNA_damage, FoxO3a)
16. reaction_16: CDKN1A => Nil
   modifiers: Akt_pS473 (raises the rate), CDKN1A
   rate = Cell * function_4_reaction_16_1(Akt_pS473, CDKN1A, CDKN1A_inactiv_by_Akt_pS473)
17. reaction_17: (nothing) => CDKN1B
   modifiers: DNA_damage (raises the rate), FoxO3a (raises the rate)
   rate = Cell * function_4_reaction_17_1(CDKN1B_transcr_by_FoxO3a_n_DNA_damage, DNA_damage, FoxO3a)
18. reaction_18: CDKN1B => Nil
   modifiers: Akt_pS473 (raises the rate), CDKN1B
   rate = Cell * function_4_reaction_18_1(Akt_pS473, CDKN1B, CDKN1B_inactiv_by_Akt_pS473)
19. reaction_19: (nothing) => DNA_damage
   modifiers: Irradiation (raises the rate)
   rate = Cell * function_4_reaction_19_1(DNA_damaged_by_irradiation, Irradiation)
20. reaction_20: (nothing) => DNA_damage
   modifiers: ROS (raises the rate)
   rate = Cell * function_4_reaction_20_1(DNA_damaged_by_ROS, ROS)
21. reaction_21: DNA_damage => Nil
   modifier: DNA_damage
   rate = Cell * DNA_repair * DNA_damage
22. reaction_22: (nothing) => ROS
   modifiers: Mito_membr_pot_new (raises the rate)
   rate = Cell * function_4_reaction_22_1(Mito_membr_pot_new, ROS_prod_by_Mito_membr_pot_new)
23. reaction_23: (nothing) => ROS
   modifiers: Mito_membr_pot_old (raises the rate)
   rate = Cell * function_4_reaction_23_1(Mito_membr_pot_old, ROS_prod_by_Mito_membr_pot_old)
24. reaction_24: ROS => Nil
   modifier: ROS
   rate = Cell * ROS_turnover * ROS
25. reaction_25: JNK => JNK_pT183
   modifiers: ROS (raises the rate), JNK
   rate = Cell * function_4_reaction_25_1(JNK, JNK_activ_by_ROS, ROS)
26. reaction_26: JNK_pT183 => JNK
   modifier: JNK_pT183
   rate = Cell * JNK_pT183_inactiv * JNK_pT183
27. reaction_27: (nothing) => SA_beta_gal
   modifiers: ROS (raises the rate)
   rate = Cell * function_4_reaction_27_1(ROS, sen_ass_beta_gal_inc_by_ROS)
28. reaction_28: (nothing) => SA_beta_gal
   modifiers: Mitophagy (raises the rate)
   rate = Cell * function_4_reaction_28_1(Mitophagy, sen_ass_beta_gal_inc_by_Mitophagy)
29. reaction_29: SA_beta_gal => (nothing)
   modifier: SA_beta_gal
   rate = Cell * sen_ass_beta_gal_dec * SA_beta_gal
30. reaction_30: Mito_mass_turnover => Mito_mass_new
   modifiers: mTORC1_pS2448 (raises the rate), Mito_mass_turnover
   rate = Cell * function_4_reaction_30_1(Mito_mass_turnover, mTORC1_pS2448, mito_biogenesis_by_mTORC1_pS2448)
31. reaction_31: Mito_mass_turnover => Mito_mass_new
   modifiers: mTORC1_pS2448 (raises the rate), Mito_mass_turnover
   rate = Cell * function_4_reaction_31_1(Mito_mass_turnover, mTORC1_pS2448, mito_biogenesis_by_AMPK_pT172)
32. reaction_32: Mito_mass_new => Mito_mass_turnover
   modifiers: Mitophagy (raises the rate), Mito_mass_new
   rate = Cell * function_4_reaction_32_1(Mito_mass_new, Mitophagy, mitophagy_new)
33. reaction_33: Mito_mass_old => Mito_mass_turnover
   modifiers: Mitophagy (raises the rate), Mito_mass_old
   rate = Cell * function_4_reaction_33_1(Mito_mass_old, Mitophagy, mitophagy_old)
34. reaction_34: Mito_mass_new => Mito_mass_old
   modifiers: CDKN1A (raises the rate), Mito_mass_new
   rate = Cell * function_4_reaction_34_1(CDKN1A, Mito_mass_new, mito_dysfunction)
35. reaction_35: (nothing) => Mito_membr_pot_new
   modifiers: Mito_mass_new (raises the rate)
   rate = Cell * function_4_reaction_35_1(Mito_mass_new, mito_membr_pot_new_inc)
36. reaction_36: (nothing) => Mito_membr_pot_old
   modifiers: Mito_mass_old (raises the rate)
   rate = Cell * function_4_reaction_36_1(Mito_mass_old, mito_membr_pot_old_inc)
37. reaction_37: Mito_membr_pot_new => Nil
   modifier: Mito_membr_pot_new
   rate = Cell * mito_membr_pot_new_dec * Mito_membr_pot_new
38. reaction_38: Mito_membr_pot_old => Nil
   modifier: Mito_membr_pot_old
   rate = Cell * mito_membr_pot_old_dec * Mito_membr_pot_old
39. reaction_39: (nothing) => IKKbeta
   modifiers: ROS (raises the rate)
   rate = Cell * function_4_reaction_39_1(IKKbeta_activ_by_ROS, ROS)
40. reaction_40: IKKbeta => Nil
   modifier: IKKbeta
   rate = Cell * IKKbeta_inactiv * IKKbeta
41. reaction_41: mTORC1 => mTORC1_pS2448
   modifiers: Amino_Acids (raises the rate), IKKbeta, mTORC1
   rate = Cell * function_4_reaction_41_1(Amino_Acids, IKKbeta, mTORC1, mTORC1_S2448_phos_by_AA_n_IKKbeta)

Rules and equations
- DNA_damage_gammaH2AX_obs = scale_DNA_damage_gammaH2AX_obs * DNA_damage
- Insulin = {1 if time < -1; otherwise {1 if time < 0; otherwise 1}}
- Amino_Acids = {1 if time < -1; otherwise {1 if time < 0; otherwise 1}}
- Irradiation = {0 if time < -1; otherwise {0 if time < 0; otherwise {1 if time < 0.003472; otherwise 0}}}
- Akt_pS473_obs = scale_Akt_pS473_obs * Akt_pS473
- SA_beta_gal_obs = scale_SA_beta_gal_obs * SA_beta_gal
- JNK_pT183_obs = scale_JNK_pT183_obs * JNK_pT183
- ROS_obs = scale_ROS_obs * ROS
- FoxO3a_total_obs = scale_FoxO3a_total_obs * (FoxO3a + FoxO3a_pS253)
- Mitophagy_obs = scale_Mitophagy_obs * Mitophagy
- Mito_Membr_Pot_obs = scale_Mito_Membr_Pot_obs * (Mito_membr_pot_new + Mito_membr_pot_old)
- CDKN1B_obs = scale_CDKN1B_obs * CDKN1B
- CDKN1A_obs = scale_CDKN1A_obs * CDKN1A
- Mito_Mass_obs = scale_Mito_Mass_obs * (Mito_mass_new + Mito_mass_old)
- AMPK_pT172_obs = scale_AMPK_pT172_obs * AMPK_pT172
- FoxO3a_pS253_obs = scale_FoxO3a_pS253_obs * FoxO3a_pS253
- mTOR_pS2448_obs = scale_mTOR_pS2448_obs * mTORC1_pS2448

Functions
- function_2(v) = v
- function_4_reaction_1_1(Akt, Akt_S473_phos_by_insulin, Insulin) = Akt_S473_phos_by_insulin * Akt * Insulin
- function_4_reaction_2_1(Akt_pS473, Akt_pS473_dephos_by_mTORC1_pS2448, mTORC1_pS2448) = Akt_pS473_dephos_by_mTORC1_pS2448 * Akt_pS473 * mTORC1_pS2448
- function_4_reaction_4_1(AMPK_pT172, AMPK_pT172_dephos_by_Mito_membr_pot_new, Mito_membr_pot_new) = AMPK_pT172_dephos_by_Mito_membr_pot_new * AMPK_pT172 * Mito_membr_pot_new
- function_4_reaction_5_1(AMPK_pT172, AMPK_pT172_dephos_by_Mito_membr_pot_old, Mito_membr_pot_old) = AMPK_pT172_dephos_by_Mito_membr_pot_old * AMPK_pT172 * Mito_membr_pot_old
- function_4_reaction_6_1(Amino_Acids, mTORC1, mTORC1_S2448_phos_by_AA) = mTORC1_S2448_phos_by_AA * mTORC1 * Amino_Acids
- function_4_reaction_7_1(Akt_pS473, Amino_Acids, mTORC1, mTORC1_S2448_phos_by_AA_n_Akt_pS473) = mTORC1_S2448_phos_by_AA_n_Akt_pS473 * mTORC1 * Amino_Acids * Akt_pS473
- function_4_reaction_8_1(AMPK_pT172, mTORC1_pS2448, mTORC1_pS2448_dephos_by_AMPK_pT172) = mTORC1_pS2448_dephos_by_AMPK_pT172 * mTORC1_pS2448 * AMPK_pT172
- function_4_reaction_9_1(AMPK_pT172, FoxO3a, mitophagy_activ_by_FoxO3a_n_AMPK_pT172) = mitophagy_activ_by_FoxO3a_n_AMPK_pT172 * FoxO3a * AMPK_pT172
- function_4_reaction_10_1(Mitophagy, mTORC1_pS2448, mitophagy_inactiv_by_mTORC1_pS2448) = mitophagy_inactiv_by_mTORC1_pS2448 * Mitophagy * mTORC1_pS2448
- function_4_reaction_11_1(Akt_pS473, FoxO3a, FoxO3a_phos_by_Akt_pS473) = FoxO3a_phos_by_Akt_pS473 * FoxO3a * Akt_pS473
- function_4_reaction_12_1(FoxO3a_pS253, FoxO3a_phos_by_JNK_pT183, JNK_pT183) = FoxO3a_phos_by_JNK_pT183 * FoxO3a_pS253 * JNK_pT183
- function_4_reaction_15_1(CDKN1A_transcr_by_FoxO3a_n_DNA_damage, DNA_damage, FoxO3a) = CDKN1A_transcr_by_FoxO3a_n_DNA_damage * DNA_damage * FoxO3a
- function_4_reaction_16_1(Akt_pS473, CDKN1A, CDKN1A_inactiv_by_Akt_pS473) = CDKN1A_inactiv_by_Akt_pS473 * CDKN1A * Akt_pS473
- function_4_reaction_17_1(CDKN1B_transcr_by_FoxO3a_n_DNA_damage, DNA_damage, FoxO3a) = CDKN1B_transcr_by_FoxO3a_n_DNA_damage * DNA_damage * FoxO3a
- function_4_reaction_18_1(Akt_pS473, CDKN1B, CDKN1B_inactiv_by_Akt_pS473) = CDKN1B_inactiv_by_Akt_pS473 * CDKN1B * Akt_pS473
- function_4_reaction_19_1(DNA_damaged_by_irradiation, Irradiation) = DNA_damaged_by_irradiation * Irradiation
- function_4_reaction_20_1(DNA_damaged_by_ROS, ROS) = DNA_damaged_by_ROS * ROS
- function_4_reaction_22_1(Mito_membr_pot_new, ROS_prod_by_Mito_membr_pot_new) = ROS_prod_by_Mito_membr_pot_new * Mito_membr_pot_new
- function_4_reaction_23_1(Mito_membr_pot_old, ROS_prod_by_Mito_membr_pot_old) = ROS_prod_by_Mito_membr_pot_old * Mito_membr_pot_old
- function_4_reaction_25_1(JNK, JNK_activ_by_ROS, ROS) = JNK_activ_by_ROS * JNK * ROS
- function_4_reaction_27_1(ROS, sen_ass_beta_gal_inc_by_ROS) = sen_ass_beta_gal_inc_by_ROS * ROS
- function_4_reaction_28_1(Mitophagy, sen_ass_beta_gal_inc_by_Mitophagy) = sen_ass_beta_gal_inc_by_Mitophagy * Mitophagy
- function_4_reaction_30_1(Mito_mass_turnover, mTORC1_pS2448, mito_biogenesis_by_mTORC1_pS2448) = mito_biogenesis_by_mTORC1_pS2448 * Mito_mass_turnover * mTORC1_pS2448
- function_4_reaction_31_1(Mito_mass_turnover, mTORC1_pS2448, mito_biogenesis_by_AMPK_pT172) = mito_biogenesis_by_AMPK_pT172 * Mito_mass_turnover * mTORC1_pS2448
- function_4_reaction_32_1(Mito_mass_new, Mitophagy, mitophagy_new) = mitophagy_new * Mito_mass_new * Mitophagy
- function_4_reaction_33_1(Mito_mass_old, Mitophagy, mitophagy_old) = mitophagy_old * Mito_mass_old * Mitophagy
- function_4_reaction_34_1(CDKN1A, Mito_mass_new, mito_dysfunction) = mito_dysfunction * Mito_mass_new * CDKN1A
- function_4_reaction_35_1(Mito_mass_new, mito_membr_pot_new_inc) = mito_membr_pot_new_inc * Mito_mass_new
- function_4_reaction_36_1(Mito_mass_old, mito_membr_pot_old_inc) = mito_membr_pot_old_inc * Mito_mass_old
- function_4_reaction_39_1(IKKbeta_activ_by_ROS, ROS) = IKKbeta_activ_by_ROS * ROS
- function_4_reaction_41_1(Amino_Acids, IKKbeta, mTORC1, mTORC1_S2448_phos_by_AA_n_IKKbeta) = mTORC1_S2448_phos_by_AA_n_IKKbeta * mTORC1 * Amino_Acids * IKKbeta

Parameters
Akt_S473_phos_by_insulin = 0.588783; Akt_pS473_dephos_by_mTORC1_pS2448 = 0.114598; AMPK_T172_phos = 0.355184; AMPK_pT172_dephos_by_Mito_membr_pot_new = 0.117745; AMPK_pT172_dephos_by_Mito_membr_pot_old = 1e-06; mTORC1_S2448_phos_by_AA = 1.00009e-06; mTORC1_S2448_phos_by_AA_n_Akt_pS473 = 162.471; mTORC1_pS2448_dephos_by_AMPK_pT172 = 191.297; mitophagy_activ_by_FoxO3a_n_AMPK_pT172 = 1319.84; mitophagy_inactiv_by_mTORC1_pS2448 = 645.999; FoxO3a_phos_by_Akt_pS473 = 6.83511; FoxO3a_phos_by_JNK_pT183 = 0.112878
FoxO3a_pS253_degrad = 39.4069; FoxO3a_synthesis = 407.307; CDKN1A_transcr_by_FoxO3a_n_DNA_damage = 0.0852182; CDKN1A_inactiv_by_Akt_pS473 = 0.0667971; CDKN1B_transcr_by_FoxO3a_n_DNA_damage = 0.0920527; CDKN1B_inactiv_by_Akt_pS473 = 0.0596842; DNA_damaged_by_irradiation = 9237.72; DNA_repair = 0.325725; DNA_damaged_by_ROS = 0.118874; ROS_prod_by_Mito_membr_pot_new = 4.55465; ROS_prod_by_Mito_membr_pot_old = 772.829; ROS_turnover = 3.23082
JNK_activ_by_ROS = 0.00502329; JNK_pT183_inactiv = 0.0718429; IKKbeta_activ_by_ROS = 1; IKKbeta_inactiv = 1; mTORC1_S2448_phos_by_AA_n_IKKbeta = 1.00009e-05; sen_ass_beta_gal_inc_by_ROS = 0.070114; sen_ass_beta_gal_inc_by_Mitophagy = 1e-06; sen_ass_beta_gal_dec = 0.154821; mito_biogenesis_by_mTORC1_pS2448 = 0.013362; mito_biogenesis_by_AMPK_pT172 = 5.89155e-05; mitophagy_new = 0.22466; mitophagy_old = 0.00122608
mito_dysfunction = 0.0270695; mito_membr_pot_new_inc = 9882.03; mito_membr_pot_old_inc = 0.00586018; mito_membr_pot_new_dec = 1094.58; mito_membr_pot_old_dec = 0.954903; scale_Akt_pS473_obs = 1; scale_FoxO3a_pS253_obs = 1; scale_FoxO3a_total_obs = 1; scale_AMPK_pT172_obs = 1; scale_mTOR_pS2448_obs = 1; scale_Mitophagy_obs = 1; scale_Mito_Mass_obs = 1
scale_Mito_Membr_Pot_obs = 1; scale_CDKN1A_obs = 1; scale_CDKN1B_obs = 1; scale_ROS_obs = 1; scale_DNA_damage_gammaH2AX_obs = 1; scale_JNK_pT183_obs = 1; scale_SA_beta_gal_obs = 1